Proline metabolism and redox; maintaining a balance in health and disease
Proline metabolism and redox; maintaining a balance in health and disease. Lisa A. Vettore, et al. Amino Acids. 2021;53(12):1779-1788. PMC8651533, F2

Proline metabolism at a glance. The three main carbon sources for proline biosynthesis are glucose, glutamine and ornithine, which foster the reactions of PYCR1, 2 and 3/L. Proline and extracellular proline can then be recycled by PRODH during nutrient starvation or metastasis formation. Almost all the reactions of this pathway contribute to cellular redox control. Abbreviations: α-KG; α-ketoglutarate, GLU; glutamate, P5C; 1-pyrroline-5-carboxylate, GSA; glutamate-5-semialdehyde, NAD+; nicotinamide adenine dinucleotide, NADH; reduced NAD+, NADP+; nicotinamide adenine dinucleotide phosphate, NADPH; reduced NADP+, FAD+; flavin adenine dinucleotide, FADH2; reduced FAD+

Text mining of the figure suggests these Homo sapiens genes: ALDH18A1, OAT, ALDH4A1, PYCR3, PYCR2, PRODH
Text mining of the figure suggests these Mus musculus genes: Aldh18a1, Oat, Aldh4a1, Pycr3, Pycr2, Pycr1, Prodh, H20
